A compound

Properties:
* Formula: C14H25NO11
* Exact mass: 383.1428
* Mol weight: 383.35

Reactions:
* Peptide beta-D-galactosyl-(1->3)-N-acetyl-alpha-D-galactosaminyl-L-serine + H2O <=> this compound + [Protein]-L-serine (R04527, EC 3.2.1.97)

The compound described above: beta-D-Galactosyl-(1->3)-N-acetyl-D-galactosamine
KEGG compound C07278
Also called: beta-D-Galactopyranosyl-(1->3)-N-acetyl-D-galactosamine

Comment:
* Same as: G10607

Cross-references:
* CAS: 20972-29-6
* PubChem: 9487
* PDB-CCD: TF0[PDBj]
* NIKKAJI: J552.827E J750.838G
